Interaction of p53 with different E3 ligases
Regulation of the p53 Family Proteins by the Ubiquitin Proteasomal Pathway. Scott Bang, et al. Int J Mol Sci. 2020 Jan;21(1):261. PMC6981958, F1

Schematic representation of interaction of p53 with different E3 ligases. Legend: TAD, transactivation domain; PRD, proline rich domain; DBD, DNA binding domain; NLS, nuclear localization signal; TD, tetramerization domain; CT RD, C terminal regulatory domain.

Automatic matches of the figure's words to Homo sapiens gene names (unchecked): PRD, TRIM71, COP1, MDM2
